Cldn2 (MGI:MGI:1276110)
GO-CAM causal activity model. Organism: Mus musculus.

Other statements:
- Cldn2 (located in bicellular tight junction (part of epithelial cell; part of metanephros)) [direct assay: PMID 16520537]
- Cldn2 (located in bicellular tight junction (part of pancreatic ductal cell; part of pancreatic duct)) [direct assay: PMID 22275141]